Increase, Transforming growth factor-beta signaling leads to Increase, Hepatic stellate cell activation
Key event relationship 3728, AOP-Wiki
Upstream event: Increase, Transforming growth factor-beta signaling
Downstream event: Increase, Hepatic stellate cell activation

Part of:
- Increased 11β-Hydroxysteroid dehydrogenase type 1 activity leading to MASLD progression via insulin resistance-associated mitochondrial dysfunction (AOP 624)
- Increased 11β-Hydroxysteroid dehydrogenase type 1 activity leading to MASLD progression via insulin resistance-associated oxidative stress (AOP 625)
- Increased 11β-Hydroxysteroid dehydrogenase type 1 activity leading to MASLD progression via insulin resistance-associated endoplasmic reticulum stress (AOP 626)
- Increased 11β-Hydroxysteroid dehydrogenase type 1 activity leading to MASLD progression via lipogenesis-associated mitochondrial dysfunction (AOP 627)
- Increased 11β-Hydroxysteroid dehydrogenase type 1 activity leading to MASLD progression via lipogenesis-associated oxidative stress (AOP 628)
- Increased 11β-Hydroxysteroid dehydrogenase type 1 activity leading to MASLD progression via lipogenesis-associated endoplasmic reticulum stress (AOP 629)